transmembrane (part 1 of 2)
Organism: Homo sapiens
Source: UniProt_keyword, locational category of intercellular communication

Members (5218):
- , 113, A3GALT2, A4GALT, A4GNT, AADAC, AADACL4, AATK, ABCA1, ABCA10, ABCA12, ABCA13, ABCA2, ABCA3, ABCA4, ABCA5, ABCA6, ABCA7, ABCA8, ABCA9, ABCB1, ABCB10, ABCB11, ABCB4, ABCB5, ABCB6, ABCB7, ABCB8, ABCB9, ABCC1, ABCC10, ABCC11, ABCC12, ABCC2, ABCC3, ABCC4, ABCC5, ABCC6, ABCC8, ABCC9, ABCD1, ABCD2, ABCD3, ABCD4, ABCG1, ABCG2, ABCG4, ABCG5, ABCG8, ABHD1
- ABHD12, ABHD13, ABHD14A, ABHD16A, ABHD2, ABHD3, ABHD6, ABO, ABTB3, ACBD5, ACE, ACE2, ACER1, ACER2, ACER3, ACKR1, ACKR2, ACKR3, ACKR4, ACP2, ACP4, ACSL1, ACSL3, ACSL4, ACSL5, ACSL6, ACVR1, ACVR1B, ACVR1C, ACVR2A, ACVR2B, ACVRL1, ADAM10, ADAM11, ADAM12, ADAM15, ADAM17, ADAM18, ADAM19, ADAM2, ADAM20, ADAM21, ADAM22, ADAM23, ADAM28, ADAM29, ADAM30, ADAM32, ADAM33, ADAM7
- ADAM8, ADAM9, ADCK2, ADCK5, ADCY1, ADCY2, ADCY3, ADCY4, ADCY5, ADCY6, ADCY7, ADCY8, ADCY9, ADCYAP1R1, ADGRA1, ADGRA2, ADGRA3, ADGRB1, ADGRB2, ADGRB3, ADGRD1, ADGRD2, ADGRE1, ADGRE2, ADGRE3, ADGRE4P, ADGRE5, ADGRF1, ADGRF2P, ADGRF3, ADGRF4, ADGRF5, ADGRG1, ADGRG2, ADGRG3, ADGRG4, ADGRG5, ADGRG6, ADGRG7, ADGRL1, ADGRL2, ADGRL3, ADGRL4, ADGRV1, ADIG, ADIPOR1, ADIPOR2, ADORA1, ADORA2A, ADORA2B
- ADORA3, ADRA1A, ADRA1B, ADRA1D, ADRA2A, ADRA2B, ADRA2C, ADRB1, ADRB2, ADRB3, ADTRP, AFG3L2, AGER, AGMO, AGPAT1, AGPAT2, AGPAT3, AGPAT4, AGPAT5, AGRN, AGTR1, AGTR2, AGTRAP, AIFM2, AIG1, AJAP1, AKAP1, ALCAM, ALDH3A2, ALG1, ALG10, ALG10B, ALG11, ALG12, ALG14, ALG2, ALG3, ALG5, ALG6, ALG8, ALG9, ALK, ALOX5AP, ALPP, AMFR, AMHR2, AMIGO1, AMIGO2, AMIGO3, AMN
- ANKAR, ANKH, ANKLE2, ANKRD46, ANO1, ANO10, ANO2, ANO3, ANO4, ANO5, ANO6, ANO7, ANO8, ANO9, ANPEP, ANTKMT, ANTXR1, ANTXR2, ANTXRL, AOC2, AOC3, APCDD1, APCDD1L, APH1A, APH1B, APLNR, APLP1, APLP2, APMAP, APOLD1, APOO, APOOL, APP, APRG1, AQP1, AQP10, AQP11, AQP12A, AQP12B, AQP2, AQP3, AQP4, AQP5, AQP6, AQP7, AQP7B, AQP8, AQP9, ARB2BP, AREG
- ARFGEF3, ARIH2OS, ARL6IP1, ARL6IP5, ARL6IP6, ARLN, ARMC10, ARMCX1, ARMCX2, ARMCX3, ARMCX4, ARMCX6, ARMH3, ARMH4, ARSH, ARV1, ASAH2, ASGR1, ASGR2, ASIC1, ASIC2, ASIC3, ASIC4, ASIC5, ASPH, ASPHD1, ASPHD2, ASPRV1, ASTN1, ASTN2, ATAD1, ATAD3A, ATF6, ATF6B, ATG9A, ATG9B, ATL1, ATL2, ATL3, ATP10A, ATP10B, ATP10D, ATP11A, ATP11B, ATP11C, ATP12A, ATP13A1, ATP13A2, ATP13A3, ATP13A4
- ATP13A5, ATP1A1, ATP1A2, ATP1A3, ATP1A4, ATP1B1, ATP1B2, ATP1B3, ATP1B4, ATP2A1, ATP2A2, ATP2A3, ATP2B1, ATP2B2, ATP2B3, ATP2B4, ATP2C1, ATP2C2, ATP4A, ATP4B, ATP5MC1, ATP5MC2, ATP5MC3, ATP5MF, ATP5MJ, ATP5MK, ATP6AP1, ATP6AP1L, ATP6AP2, ATP6V0A1, ATP6V0A2, ATP6V0A4, ATP6V0B, ATP6V0C, ATP6V0E1, ATP6V0E2, ATP7A, ATP7B, ATP8A1, ATP8A2, ATP8B1, ATP8B2, ATP8B3, ATP8B4, ATP9A, ATP9B, ATPSCKMT, ATRAID, ATRN, ATRNL1
- AVL9, AVPR1A, AVPR1B, AVPR2, AWAT1, AWAT2, AXL, B3GALNT1, B3GALNT2, B3GALT1, B3GALT2, B3GALT4, B3GALT5, B3GALT6, B3GALT9, B3GAT1, B3GAT2, B3GAT3, B3GLCT, B3GNT2, B3GNT3, B3GNT4, B3GNT5, B3GNT6, B3GNT7, B3GNT8, B3GNT9, B4GALNT1, B4GALNT2, B4GALNT3, B4GALNT4, B4GALT1, B4GALT2, B4GALT3, B4GALT4, B4GALT5, B4GALT6, B4GALT7, B4GAT1, BACE1, BACE2, BAK1, BAMBI, BAX, BCAM, BCAP29, BCAP31, BCL2, BCL2L1, BCL2L10
- BCL2L13, BCS1L, BDKRB1, BDKRB2, BEAN1, BEST1, BEST2, BEST3, BEST4, BET1, BET1L, BFAR, BIK, BLCAP, BLTP1, BMPR1A, BMPR1B, BMPR2, BNIP1, BNIP3, BNIP3L, BOC, BOK, BPNT2, BRI3, BRI3BP, BRICD5, BRS3, BSCL2, BSG, BSND, BST2, BTC, BTLA, BTN1A1, BTN2A1, BTN2A2, BTN2A3P, BTN3A1, BTN3A2, BTN3A3, BTNL10P, BTNL2, BTNL3, BTNL8, BTNL9, C10orf105, C11orf24, C11orf87, C14orf132
- C16orf54, C17orf78, C18orf15, C19orf12, C19orf18, C1GALT1, C1GALT1C1, C1GALT1C1L, C1orf115, C1orf159, C1orf162, C1orf185, C1orf210, C1orf43, C20orf141, C2CD2, C2CD2L, C2orf74, C2orf92, C3AR1, C3orf18, C3orf20, C3orf33, C3orf80, C5AR1, C5AR2, C6, C6orf50, C6orf89, C8A, C8B, C9, C9orf57, CA12, CA14, CA9, CABP7, CACFD1, CACHD1, CACNA1A, CACNA1B, CACNA1C, CACNA1D, CACNA1E, CACNA1F, CACNA1G, CACNA1H, CACNA1I, CACNA1S, CACNA2D1
- CACNA2D2, CACNA2D3, CACNA2D4, CACNG1, CACNG2, CACNG3, CACNG4, CACNG5, CACNG6, CACNG7, CACNG8, CADM1, CADM2, CADM3, CADM4, CALCR, CALCRL, CALHM1, CALHM2, CALHM3, CALHM4, CALHM5, CALHM6, CALN1, CALY, CAMLG, CANT1, CANX, CARD19, CASD1, CASR, CATSPER1, CATSPER2, CATSPER3, CATSPER4, CATSPERB, CATSPERD, CATSPERE, CATSPERG, CBARP, CCDC107, CCDC136, CCDC163, CCDC167, CCDC168, CCDC188, CCDC25, CCDC47, CCDC51, CCDC90B
- CCKAR, CCKBR, CCPG1, CCR1, CCR10, CCR2, CCR3, CCR4, CCR5, CCR6, CCR7, CCR8, CCR9, CCRL2, CD101, CD151, CD163, CD163L1, CD164, CD164L2, CD180, CD19, CD1A, CD1B, CD1C, CD1D, CD1E, CD2, CD200, CD200R1, CD200R1L, CD207, CD209, CD22, CD226, CD244, CD247, CD248, CD27, CD274, CD276, CD28, CD300A, CD300C, CD300E, CD300H, CD300LB, CD300LD, CD300LF, CD300LG
- CD302, CD320, CD33, CD34, CD36, CD37, CD38, CD3D, CD3E, CD3G, CD4, CD40, CD40LG, CD44, CD46, CD47, CD5, CD53, CD58, CD6, CD63, CD68, CD69, CD7, CD70, CD72, CD74, CD79A, CD79B, CD80, CD81, CD82, CD83, CD84, CD86, CD8A, CD8B, CD8B2, CD9, CD93, CD96, CD99, CD99L2, CDAN1, CDC14C, CDCP1, CDCP2, CDH1, CDH10, CDH11
- CDH12, CDH15, CDH16, CDH17, CDH18, CDH19, CDH2, CDH20, CDH22, CDH23, CDH24, CDH26, CDH3, CDH4, CDH5, CDH6, CDH7, CDH8, CDH9, CDHR1, CDHR2, CDHR3, CDHR4, CDHR5, CDIPT, CDKAL1, CDON, CDRT15L2, CDS1, CDS2, CEACAM1, CEACAM19, CEACAM20, CEACAM21, CEACAM3, CEACAM4, CEBPZOS, CELSR1, CELSR2, CELSR3, CEMIP2, CEND1, CEPT1, CERS1, CERS2, CERS3, CERS4, CERS5, CERS6, CFAP65
- CFAP95, CFTR, CH25H, CHL1, CHODL, CHPF, CHPF2, CHPT1, CHRFAM7A, CHRM1, CHRM2, CHRM3, CHRM4, CHRM5, CHRNA1, CHRNA10, CHRNA2, CHRNA3, CHRNA4, CHRNA5, CHRNA6, CHRNA7, CHRNA9, CHRNB1, CHRNB2, CHRNB3, CHRNB4, CHRND, CHRNE, CHRNG, CHST1, CHST10, CHST11, CHST12, CHST13, CHST14, CHST15, CHST2, CHST3, CHST4, CHST5, CHST6, CHST7, CHST8, CHST9, CHSY1, CHSY3, CIROP, CISD1, CISD2
- CIST1, CKAP4, CKLF, CLCA2, CLCA4, CLCC1, CLCN1, CLCN2, CLCN3, CLCN4, CLCN5, CLCN6, CLCN7, CLCNKA, CLCNKB, CLDN1, CLDN10, CLDN11, CLDN12, CLDN14, CLDN15, CLDN16, CLDN17, CLDN18, CLDN19, CLDN2, CLDN20, CLDN22, CLDN23, CLDN24, CLDN25, CLDN3, CLDN34, CLDN4, CLDN5, CLDN6, CLDN7, CLDN8, CLDN9, CLDND1, CLDND2, CLEC10A, CLEC12A, CLEC12B, CLEC14A, CLEC17A, CLEC1A, CLEC1B, CLEC2A, CLEC2B
- CLEC2D, CLEC2L, CLEC4A, CLEC4C, CLEC4D, CLEC4E, CLEC4F, CLEC4G, CLEC4M, CLEC5A, CLEC6A, CLEC7A, CLEC9A, CLECL1P, CLGN, CLIC1, CLIC2, CLIC3, CLIC4, CLIC5, CLIC6, CLMN, CLMP, CLN3, CLN5, CLN6, CLN8, CLPTM1, CLPTM1L, CLRN1, CLRN2, CLRN3, CLSTN1, CLSTN2, CLSTN3, CLTRN, CMKLR1, CMKLR2, CMTM1, CMTM2, CMTM3, CMTM4, CMTM5, CMTM6, CMTM7, CMTM8, CNEP1R1, CNGA1, CNGA2, CNGA3
- CNGA4, CNGB1, CNGB3, CNIH1, CNIH2, CNIH3, CNIH4, CNMD, CNNM1, CNNM2, CNNM3, CNNM4, CNPPD1, CNR1, CNR2, CNST, CNTNAP1, CNTNAP2, CNTNAP3, CNTNAP3B, CNTNAP4, CNTNAP5, COA1, COA3, COL13A1, COL17A1, COL23A1, COL25A1, COLCA1, COLEC12, COMT, COMTD1, COQ2, COQ8A, COQ8B, CORIN, COX10, COX11, COX14, COX15, COX16, COX18, COX20, COX4I1, COX4I2, COX6A1, COX6A2, COX6C, COX7A1, COX7A2
- COX7A2L, COX7B, COX7B2, COX7C, COX8A, COX8C, CPD, CPLANE1, CPT1A, CPT1B, CPT1C, CR1, CR2, CRB1, CRB2, CRB3, CREB3, CREB3L1, CREB3L2, CREB3L3, CREB3L4, CRELD1, CRHR1, CRHR2, CRIM1, CRLF2, CRLS1, CRTAM, CSF1, CSF1R, CSF2RA, CSF2RB, CSF3R, CSGALNACT1, CSGALNACT2, CSMD1, CSMD2, CSMD3, CSPG4, CSPG5, CT83, CTAGE1, CTAGE15, CTAGE4, CTAGE6, CTAGE8, CTAGE9, CTDNEP1, CTLA4, CTNS
- CTXN1, CTXN2, CTXN3, CTXND1, CTXND2, CUX1, CUZD1, CWH43, CX3CL1, CX3CR1, CXADR, CXCL16, CXCR1, CXCR2, CXCR3, CXCR4, CXCR5, CXCR6, CXorf1, CXorf66, CYB561, CYB561A3, CYB561D1, CYB561D2, CYB5A, CYB5B, CYB5R1, CYBA, CYBB, CYBC1, CYBRD1, CYC1, CYP19A1, CYP20A1, CYP26C1, CYP2D7, CYP2U1, CYP39A1, CYP3A4, CYP46A1, CYP4F11, CYP4F12, CYP4F22, CYP4F3, CYP4F8, CYP4V2, CYP4X1, CYP4Z1, CYP4Z2P, CYP51A1
- CYP7A1, CYP7B1, CYP8B1, CYSLTR1, CYSLTR2, CYSTM1, CYYR1, DAD1, DAG1, DAGLA, DAGLB, DBH, DCAF17, DCBLD1, DCBLD2, DCC, DCD, DCHS1, DCHS2, DCST1, DCST2, DCSTAMP, DCT, DDOST, DDR1, DDR2, DDRGK1, DEGS1, DEGS2, DENND5B, DERL1, DERL2, DERL3, DGAT1, DGAT2, DGAT2L6, DGCR2, DGKE, DHCR24, DHCR7, DHODH, DHRS3, DHRS7B, DIO1, DIO2, DIO3, DIPK1A, DIPK1B, DIPK1C, DISP1
- DISP2, DISP3, DLK1, DLK2, DLL1, DLL3, DLL4, DMAC1, DMPK, DNAJB12, DNAJB14, DNAJC1, DNAJC14, DNAJC15, DNAJC16, DNAJC18, DNAJC19, DNAJC22, DNAJC25, DNAJC30, DNAJC4, DNER, DOLK, DOLPP1, DPAGT1, DPM2, DPM3, DPP10, DPP4, DPP6, DPY19L1, DPY19L2, DPY19L2P1, DPY19L2P2, DPY19L3, DPY19L4, DRAM1, DRAM2, DRD1, DRD2, DRD3, DRD4, DRD5, DSC1, DSC2, DSC3, DSCAM, DSCAML1, DSE, DSEL
- DSG1, DSG2, DSG3, DSG4, DST, DUOX1, DUOX2, DUOXA1, DUOXA2, DYNAP, DYSF, EBAG9, EBP, EBPL, ECE1, ECE2, ECEL1, ECSCR, EDA, EDA2R, EDAR, EDEM1, EDNRA, EDNRB, EEF1AKMT4-ECE2, EFNB1, EFNB2, EFNB3, EGF, EGFR, EI24, EIF2AK3, ELAPOR1, ELAPOR2, ELFN1, ELFN2, ELOVL1, ELOVL2, ELOVL3, ELOVL4, ELOVL5, ELOVL6, ELOVL7, EMB, EMC1, EMC10, EMC3, EMC4, EMC6, EMC7
- EMCN, EMD, EMP1, EMP2, EMP3, ENG, ENPEP, ENPP1, ENPP3, ENPP4, ENPP5, ENPP7, ENTPD1, ENTPD2, ENTPD3, ENTPD4, ENTPD6, ENTPD7, ENTPD8, ENTREP1, ENTREP2, ENTREP3, EPCAM, EPGN, EPHA1, EPHA10, EPHA2, EPHA3, EPHA4, EPHA5, EPHA6, EPHA7, EPHA8, EPHB1, EPHB2, EPHB3, EPHB4, EPHB6, EPHX1, EPHX3, EPHX4, EPOR, EQTN, ERAP1, ERAP2, ERBB2, ERBB3, ERBB4, EREG, ERG28
- ERGIC1, ERGIC2, ERGIC3, ERLIN1, ERLIN2, ERLN, ERMAP, ERMARD, ERMP1, ERN1, ERN2, ERVFC1, ERVFRD-1, ERVK-18, ERVK-19, ERVK-21, ERVK-24, ERVK-25, ERVK-6, ERVK-7, ERVK-8, ERVK-9, ERVK13-1, ERVMER34-1, ERVPABLB-1, ERVS71-1, ERVV-1, ERVV-2, ERVW-1, ESAM, ESR1, ESYT1, ESYT2, ESYT3, EVA1A, EVA1B, EVA1C, EVC, EVC2, EVI2A, EVI2B, EXD2, EXT1, EXT2, EXTL1, EXTL2, EXTL3, F11R, F2R, F2RL1
- F2RL2, F2RL3, F3, FA2H, FAAH, FAAH2, FADS1, FADS2, FADS2B, FADS3, FADS6, FAIM2, FAM118A, FAM151A, FAM156A, FAM162A, FAM162B, FAM163A, FAM163B, FAM168B, FAM171A1, FAM171A2, FAM171B, FAM174A, FAM174B, FAM174C, FAM187A, FAM187B, FAM200A, FAM209A, FAM209B, FAM20B, FAM20C, FAM210A, FAM210B, FAM234A, FAM234B, FAM241A, FAM241B, FAM87A, FAM8A1, FAP, FAR1, FAR2, FAS, FASLG, FAT1, FAT2, FAT3, FAT4
- FATE1, FAXC, FAXDC2, FBXW7-AS1, FCAMR, FCAR, FCER1A, FCER1G, FCER2, FCGR1A, FCGR1BP, FCGR2A, FCGR2B, FCGR2C, FCGR3A, FCGRT, FCMR, FCRL1, FCRL2, FCRL3, FCRL4, FCRL5, FCRL6, FDFT1, FER1L5, FER1L6, FFAR1, FFAR2, FFAR3, FFAR4, FGFR1, FGFR2, FGFR3, FGFR4, FGFRL1, FIBCD1, FICD, FIMP, FIS1, FITM1, FITM2, FKBP11, FKBP8, FKRP, FKTN, FLRT1, FLRT2, FLRT3, FLT1, FLT3
- FLT3LG, FLT4, FLVCR1, FLVCR2, FMO1, FMO2, FMO3, FMO4, FMO5, FMO6P, FMR1NB, FNDC10, FNDC3A, FNDC3B, FNDC4, FNDC5, FNDC9, FOLH1, FOXRED1, FPR1, FPR2, FPR3, FRAS1, FREM2, FREY1, FRMD3, FRMD5, FRRS1, FRRS1L, FSHR, FUNDC1, FUNDC2, FURIN, FUT1, FUT10, FUT11, FUT2, FUT3, FUT4, FUT5, FUT6, FUT7, FUT8, FUT9, FXYD1, FXYD2, FXYD3, FXYD4, FXYD5, FXYD6
- FXYD6P3, FXYD7, FZD1, FZD10, FZD2, FZD3, FZD4, FZD5, FZD6, FZD7, FZD8, FZD9, G6PC1, G6PC2, G6PC3, GABBR1, GABBR2, GABRA1, GABRA2, GABRA3, GABRA4, GABRA5, GABRA6, GABRB1, GABRB2, GABRB3, GABRD, GABRE, GABRG1, GABRG2, GABRG3, GABRP, GABRQ, GABRR1, GABRR2, GABRR3, GAFA1, GAL3ST1, GAL3ST2, GAL3ST3, GAL3ST4, GALNT1, GALNT10, GALNT11, GALNT12, GALNT13, GALNT14, GALNT15, GALNT16, GALNT17
- GALNT18, GALNT2, GALNT3, GALNT4, GALNT5, GALNT6, GALNT7, GALNT8, GALNT9, GALNTL5, GALNTL6, GALR1, GALR2, GALR3, GAPT, GASK1B, GBGT1, GCGR, GCNT1, GCNT2, GCNT3, GCNT4, GCNT7, GDAP1, GDE1, GDPD1, GDPD2, GDPD3, GDPD4, GDPD5, GET1, GFRAL, GFY, GGCX, GGT1, GGT3P, GGT5, GGT6, GGT7, GGTA1, GHITM, GHR, GHRHR, GHSR, GIMAP1, GIMAP5, GINM1, GIPR, GJA1, GJA10
- GJA3, GJA4, GJA5, GJA8, GJA9, GJB1, GJB2, GJB3, GJB4, GJB5, GJB6, GJB7, GJC1, GJC2, GJC3, GJD2, GJD3, GJD4, GJE1, GK, GK2, GLCE, GLDN, GLG1, GLIPR1, GLIPR1L2, GLMP, GLP1R, GLP2R, GLRA1, GLRA2, GLRA3, GLRB, GLT6D1, GLT8D1, GLT8D2, GNPTAB, GNRHR, GNRHR2, GOLGA5, GOLGB1, GOLIM4, GOLM1, GOLM2, GOLT1A, GOLT1B, GOSR1, GOSR2, GP1BA, GP1BB
- GP5, GP6, GP9, GPA33, GPAA1, GPAT2, GPAT3, GPAT4, GPBAR1, GPER1, GPM6A, GPM6B, GPNMB, GPR101, GPR107, GPR108, GPR119, GPR12, GPR132, GPR135, GPR137, GPR137B, GPR137C, GPR139, GPR141, GPR142, GPR143, GPR146, GPR148, GPR149, GPR15, GPR150, GPR151, GPR152, GPR153, GPR155, GPR156, GPR157, GPR158, GPR160, GPR161, GPR162, GPR17, GPR171, GPR173, GPR174, GPR176, GPR179, GPR18, GPR180
- GPR182, GPR183, GPR19, GPR20, GPR21, GPR22, GPR25, GPR26, GPR27, GPR3, GPR31, GPR32, GPR32P1, GPR33, GPR34, GPR35, GPR37, GPR37L1, GPR39, GPR4, GPR42, GPR45, GPR50, GPR52, GPR55, GPR6, GPR61, GPR62, GPR63, GPR65, GPR68, GPR75, GPR78, GPR82, GPR83, GPR84, GPR85, GPR87, GPR88, GPR89A, GPR89B, GPRC5A, GPRC5B, GPRC5C, GPRC5D, GPRC6A, GPX8, GRAMD1A, GRAMD1B, GRAMD1C
- GRAMD2A, GRAMD4, GREB1, GREB1L, GRIA1, GRIA2, GRIA3, GRIA4, GRID1, GRID2, GRIK1, GRIK2, GRIK3, GRIK4, GRIK5, GRIN1, GRIN2A, GRIN2B, GRIN2C, GRIN2D, GRIN3A, GRIN3B, GRINA, GRM1, GRM2, GRM3, GRM4, GRM5, GRM6, GRM7, GRM8, GRPR, GSDMA, GSDMB, GSDMC, GSDMD, GSDME, GSG1, GSG1L, GSG1L2, GTSCR1, GUCY2C, GUCY2D, GUCY2F, GXYLT1, GXYLT2, GYPA, GYPB, GYPC, GYPE
- HACD1, HACD2, HACD3, HACD4, HAS1, HAS2, HAS3, HAVCR1, HAVCR2, HBEGF, HCAR1, HCAR2, HCAR3, HCN1, HCN2, HCN3, HCN4, HCRTR1, HCRTR2, HCST, HECTD4, HEG1, HEPACAM, HEPACAM2, HEPH, HEPHL1, HERPUD1, HERPUD2, HERVK, HFE, HGSNAT, HHAT, HHATL, HHLA2, HIDE1, HIGD1A, HIGD1B, HIGD1C, HIGD2A, HIGD2B, HILPDA, HLA-A, HLA-B, HLA-C, HLA-DMA, HLA-DMB, HLA-DOA, HLA-DOB, HLA-DPA1, HLA-DPB1
- HLA-DQA1, HLA-DQA2, HLA-DQB1, HLA-DQB2, HLA-DRA, HLA-DRB1, HLA-DRB3, HLA-DRB4, HLA-DRB5, HLA-E, HLA-F, HLA-G, HLA-H, HM13, HMGCR, HMOX1, HMOX2, HPN, HRCT1, HRH1, HRH2, HRH3, HRH4, HRK, HS2ST1, HS3ST2, HS3ST3A1, HS3ST3B1, HS3ST4, HS3ST5, HS3ST6, HS6ST1, HS6ST2, HS6ST3, HSD11B1, HSD17B12, HSD17B2, HSD17B7, HSD3B1, HSD3B2, HSD3B7, HTR1A, HTR1B, HTR1D, HTR1E, HTR1F, HTR2A, HTR2B, HTR2C, HTR3A
- HTR3B, HTR3C, HTR3D, HTR3E, HTR4, HTR5A, HTR6, HTR7, HTRA2, HVCN1, HYAL4, ICAM1, ICAM2, ICAM3, ICAM4, ICAM5, ICMT, ICOS, ICOSLG, IER3, IER3IP1, IFI27, IFI27L1, IFI27L2, IFI6, IFITM1, IFITM10, IFITM2, IFITM3, IFITM5, IFNAR1, IFNAR2, IFNGR1, IFNGR2, IFNLR1, IGDCC3, IGDCC4, IGF1R, IGF2R, IGFLR1, IGHA1, IGHA2, IGHD, IGHE, IGHG1, IGHG2, IGHG3, IGHG4, IGHM, IGSF1
- IGSF11, IGSF23, IGSF3, IGSF5, IGSF6, IGSF8, IGSF9, IGSF9B, IKBIP, IL10RA, IL10RB, IL11RA, IL12RB1, IL12RB2, IL13RA1, IL13RA2, IL15RA, IL17RA, IL17RB, IL17RC, IL17RD, IL17RE, IL18R1, IL18RAP, IL1R1, IL1R2, IL1RAP, IL1RAPL1, IL1RAPL2, IL1RL1, IL1RL2, IL20RA, IL20RB, IL21R, IL22RA1, IL23R, IL27RA, IL2RA, IL2RB, IL2RG, IL31RA, IL3RA, IL4R, IL5RA, IL6R, IL6ST, IL7R, IL9R, ILDR1, ILDR2
- ILVBL, IMMP2L, IMMT, IMPG2, INAFM1, INAFM2, INSIG1, INSIG2, INSR, INSRR, INTS1, INTS2, INTS5, IRAG1, IRAG2, ISLR2, ITFG1, ITGA1, ITGA10, ITGA11, ITGA2, ITGA2B, ITGA3, ITGA4, ITGA5, ITGA6, ITGA7, ITGA8, ITGA9, ITGAD, ITGAE, ITGAL, ITGAM, ITGAV, ITGAX, ITGB1, ITGB2, ITGB3, ITGB4, ITGB5, ITGB6, ITGB7, ITGB8, ITM2A, ITM2B, ITM2C, ITPR1, ITPR2, ITPR3, ITPRIP
- ITPRIPL1, ITPRIPL2, IYD, IZUMO1, IZUMO2, IZUMO3, JAG1, JAG2, JAGN1, JAM2, JAM3, JAML, JKAMP, JPH1, JPH2, JPH3, JPH4, JTB, KANTR, KASH5, KCNA1, KCNA10, KCNA2, KCNA3, KCNA4, KCNA5, KCNA6, KCNA7, KCNB1, KCNB2, KCNC1, KCNC2, KCNC3, KCNC4, KCND1, KCND2, KCND3, KCNE1, KCNE2, KCNE3, KCNE4, KCNE5, KCNF1, KCNG1, KCNG2, KCNG3, KCNG4, KCNH1, KCNH2, KCNH3
- KCNH4, KCNH5, KCNH6, KCNH7, KCNH8, KCNJ1, KCNJ10, KCNJ11, KCNJ12, KCNJ13, KCNJ14, KCNJ15, KCNJ16, KCNJ18, KCNJ2, KCNJ3, KCNJ4, KCNJ5, KCNJ6, KCNJ8, KCNJ9, KCNK1, KCNK10, KCNK12, KCNK13, KCNK15, KCNK16, KCNK17, KCNK18, KCNK2, KCNK3, KCNK4, KCNK5, KCNK6, KCNK7, KCNK9, KCNMA1, KCNMB1, KCNMB2, KCNMB3, KCNMB4, KCNN1, KCNN2, KCNN3, KCNN4, KCNQ1, KCNQ2, KCNQ3, KCNQ4, KCNQ5
- KCNS1, KCNS2, KCNS3, KCNT1, KCNT2, KCNU1, KCNV1, KCNV2, KCT2, KDELR1, KDELR2, KDELR3, KDR, KDSR, KEL, KHDC1, KIAA0040, KIAA0319, KIAA0319L, KIAA1549, KIAA1549L, KIAA2013, KIDINS220, KIR2DL1, KIR2DL2, KIR2DL3, KIR2DL4, KIR2DL5A, KIR2DL5B, KIR2DS1, KIR2DS2, KIR2DS3, KIR2DS4, KIR2DS5, KIR3DL1, KIR3DL2, KIR3DL3, KIR3DS1, KIRREL1, KIRREL2, KIRREL3, KISS1R, KIT, KITLG, KL, KLB, KLHDC7A, KLRB1, KLRC1, KLRC2
- KLRC3, KLRC4, KLRD1, KLRF1, KLRF2, KLRG1, KLRG2, KLRK1, KMO, KNCN, KREMEN1, KREMEN2, KRT10-AS1, KRTCAP2, KRTCAP3, KTN1, L1CAM, LAG3, LAIR1, LAMP1, LAMP2, LAMP3, LAMP5, LAPTM4A, LAPTM4B, LAPTM5, LARGE1, LARGE2, LASP1NB, LAT, LAT2, LAX1, LAYN, LBR, LCLAT1, LCT, LCTL, LDAF1, LDLR, LDLRAD1, LDLRAD2, LDLRAD3, LDLRAD4, LEMD1, LEMD2, LEMD3, LEPR, LEPROT, LEPROTL1, LETM1
- LETM2, LETMD1, LFNG, LGR4, LGR5, LGR6, LHCGR, LHFPL1, LHFPL2, LHFPL3, LHFPL4, LHFPL5, LHFPL6, LHFPL7, LIFR, LILRA1, LILRA2, LILRA4, LILRA5, LILRA6, LILRB1, LILRB2, LILRB3, LILRB4, LILRB5, LIM2, LIME1, LINC00052, LINC00301, LINC00477, LINC00596, LINC00862, LINC02912, LINGO1, LINGO2, LINGO3, LINGO4, LMAN1, LMAN1L, LMAN2, LMAN2L, LMBR1, LMBR1L, LMBRD1, LMBRD2, LMF1, LMF2, LMTK2, LMTK3, LNPEP
- LNPK, LPAR1, LPAR2, LPAR3, LPAR4, LPAR5, LPAR6, LPCAT1, LPCAT2, LPCAT3, LPCAT4, LPGAT1, LRAT, LRBA, LRCH4, LRFN1, LRFN2, LRFN3, LRFN4, LRFN5, LRIG1, LRIG2, LRIG3, LRIT1, LRIT2, LRIT3, LRP1, LRP10, LRP11, LRP12, LRP1B, LRP2, LRP3, LRP4, LRP5, LRP6, LRP8, LRRC15, LRRC19, LRRC24, LRRC25, LRRC26, LRRC3, LRRC32, LRRC37A, LRRC37A2, LRRC37A3, LRRC37B, LRRC38, LRRC3B
- LRRC3C, LRRC4, LRRC4B, LRRC4C, LRRC52, LRRC53, LRRC55, LRRC59, LRRC66, LRRC70, LRRC8A, LRRC8B, LRRC8C, LRRC8D, LRRC8E, LRRN1, LRRN2, LRRN3, LRRN4, LRRN4CL, LRRTM1, LRRTM2, LRRTM3, LRRTM4, LRTM1, LRTM2, LSMEM1, LSMEM2, LSR, LST1, LTB, LTB4R, LTB4R2, LTBR, LTC4S, LTK, LVRN, LY6G6F, LY75, LY9, LYSET, LYSMD3, LYSMD4, LYVE1, M6PR, MACO1, MADCAM1, MAG, MAGT1, MAJIN
- MAL, MAL2, MALL, MALRD1, MAMDC4, MAN1A1, MAN1A2, MAN1B1, MAN1C1, MAN2A1, MAN2A2, MANBAL, MANEA, MANEAL, MANSC1, MANSC4, MAOA, MAOB, MARCHF1, MARCHF11, MARCHF2, MARCHF3, MARCHF4, MARCHF5, MARCHF6, MARCHF8, MARCHF9, MARCO, MARVELD1, MARVELD2, MARVELD3, MAS1, MAS1L, MAVS, MBOAT1, MBOAT2, MBOAT4, MBOAT7, MBTPS1, MBTPS2, MC1R, MC2R, MC3R, MC4R, MC5R, MCAM, MCEMP1, MCHR1, MCHR2, MCL1
- MCOLN1, MCOLN2, MCOLN3, MCTP1, MCTP2, MCU, MCUB, MCUR1, MEGF10, MEGF11, MEGF8, MEGF9, MEP1A, MEP1B, MERTK, MEST, MET, METTL25B, MFAP3, MFAP3L, MFF, MFN1, MFN2, MFNG, MFRP, MFSD1, MFSD10, MFSD11, MFSD12, MFSD13A, MFSD14A, MFSD14B, MFSD14CP, MFSD2A, MFSD2B, MFSD3, MFSD4A, MFSD4B, MFSD5, MFSD6, MFSD6L, MFSD8, MFSD9, MGAM, MGAM2, MGARP, MGAT1, MGAT2, MGAT3, MGAT4A
- MGAT4B, MGAT4C, MGAT4D, MGAT5, MGAT5B, MGST1, MGST2, MGST3, MIA2, MIA3, MICA, MICB, MICOS10, MICOS13, MIEF1, MIEF2, MIGA1, MIGA2, MILR1, MINAR1, MINAR2, MIP, MIR17HG, MISFA, MLANA, MLC1, MLEC, MLNR, MMD, MMD2, MME, MMEL1, MMGT1, MMP14, MMP15, MMP16, MMP23B, MMP24, MOG, MOGAT1, MOGAT2, MOGAT3, MOGS, MOSMO, MOSPD1, MOSPD2, MOSPD3, MOXD1, MPC1, MPC1L
- MPC2, MPDU1, MPEG1, MPIG6B, MPL, MPPE1, MPV17, MPV17L, MPV17L2, MPZ, MPZL1, MPZL2, MPZL3, MR1, MRAP, MRAP2, MRC1, MRC2, MRGPRD, MRGPRE, MRGPRF, MRGPRG, MRGPRX1, MRGPRX2, MRGPRX3, MRGPRX4, MRLN, MROH7, MRS2, MS4A1, MS4A10, MS4A12, MS4A13, MS4A14, MS4A15, MS4A18, MS4A2, MS4A3, MS4A4A, MS4A4E, MS4A5, MS4A6A, MS4A6E, MS4A7, MS4A8, MSLNL, MSMO1, MSR1, MST1R, MT-ATP6
- MT-ATP8, MT-CO1, MT-CO2, MT-CO3, MT-CYB, MT-ND1, MT-ND2, MT-ND3, MT-ND4, MT-ND4L, MT-ND5, MT-ND6, MTARC1, MTCH1, MTCH2, MTCL3, MTDH, MTFP1, MTLN, MTNAP1, MTNR1A, MTNR1B, MTX1, MUC1, MUC12, MUC13, MUC15, MUC16, MUC17, MUC21, MUC22, MUC3A, MUC3B, MUC4, MUCL3, MUL1, MUSK, MXRA7, MXRA8, MYADM, MYADML2, MYMK, MYMX, MYO9A, MYOF, MYORG, MYRF, MYRFL, NAALAD2, NAALADL1
- NAALADL2, NAGPA, NALCN, NALF1, NALF2, NAT14, NAT8, NAT8B, NAT8L, NCAM1, NCAM2, NCEH1, NCKAP1, NCKAP1L, NCLN, NCMAP, NCR1, NCR2, NCR3, NCR3LG1, NCSTN, NDC1, NDFIP1, NDFIP2, NDST1, NDST2, NDST3, NDST4, NDUFA1, NDUFA11, NDUFA13, NDUFA3, NDUFA4, NDUFB1, NDUFB11, NDUFB3, NDUFB4, NDUFB5, NDUFB6, NDUFB8, NDUFC1, NDUFC2, NDUFC2-KCTD14, NECTIN1, NECTIN2, NECTIN3, NECTIN4, NEMP1, NEMP2, NEO1
- NETO1, NETO2, NFAM1, NFASC, NFE2L1, NFXL1, NGFR, NINJ1, NINJ2, NIPA1, NIPA2, NIPAL1, NIPAL2, NIPAL3, NIPAL4, NKAIN1, NKAIN2, NKAIN3, NKAIN4, NKG7, NKPD1, NLGN1, NLGN2, NLGN3, NLGN4X, NLGN4Y, NMBR, NMUR1, NMUR2, NNT, NOC4L, NOMO1, NOMO2, NOMO3, NOTCH1, NOTCH2, NOTCH3, NOTCH4, NOX1, NOX3, NOX4, NOX5, NPBWR1, NPBWR2, NPC1, NPC1L1, NPDC1, NPFFR1, NPFFR2, NPHS1
- NPIPB11, NPIPB12, NPIPB13, NPIPB3, NPIPB4, NPIPB5, NPR1, NPR2, NPR3, NPSR1, NPTN, NPTXR, NPY1R, NPY2R, NPY4R, NPY4R2, NPY5R, NPY6R, NRAC, NRCAM, NRG1, NRG2, NRG3, NRG4, NRM, NRP1, NRP2, NRROS, NRSN1, NRSN2, NRXN1, NRXN2, NRXN3, NSDHL, NSG1, NSG2, NTRK1, NTRK2, NTRK3, NTSR1, NTSR2, NUP210, NUP210L, NUS1, NXPE2, NYNRIN, OCA2, OCLN, OCSTAMP, ODF4